Ortholog: calcium-dependent secretion activator
KEGG ortholog K19933
Symbol: CADPS

[Functional classification]
  KEGG Orthology (KO) > Brite Hierarchies > Protein families: genetic information processing > Membrane trafficking
  Membrane trafficking > Exocytosis > Calcium ion-dependent exocytosis > Others

[Genes in model organisms]
  Homo sapiens (human): CADPS, CADPS2
  Mus musculus (house mouse): Cadps, Cadps2
  Drosophila melanogaster (fruit fly): Cadps
  Caenorhabditis elegans (nematode): unc-31
  Rattus norvegicus (rat): Cadps, Cadps2
  Danio rerio (zebrafish): cadpsb, cadpsa, cadps2

[References]
  Cisternas FA et al. Cloning and characterization of human CADPS and CADPS2, new members of the Ca2+-dependent activator for secretion protein family. Genomics 81:279-91 (2003) doi:10.1016/S0888-7543(02)00040-X
